Curated chemical-gene interactions, Comparative Toxicogenomics Database
Organism: organism not stated

Interactions in context:
- hesperetin inhibits the reaction [SLCO2B1 protein results in increased uptake of the compound] (PMID 23794501)
- Hesperidin inhibits the reaction [SLCO2B1 protein results in increased uptake of the compound] (PMID 23794501)
- kaempferol inhibits the reaction [SLCO2B1 protein results in increased uptake of the compound] (PMID 23794501)
- naringenin inhibits the reaction [SLCO2B1 protein results in increased uptake of the compound] (PMID 23794501)
- naringin inhibits the reaction [SLCO2B1 protein results in increased uptake of the compound] (PMID 23794501)
- Phloretin inhibits the reaction [SLCO2B1 protein results in increased uptake of the compound] (PMID 23794501)
- [Phlorhizin co-treated with Phloretin co-treated with Hesperidin co-treated with Quercetin] inhibits the reaction [SLCO2B1 protein results in increased uptake of the compound] (PMID 23794501)
- Phlorhizin inhibits the reaction [SLCO2B1 protein results in increased uptake of the compound] (PMID 23794501)
- Plant Extracts inhibits the reaction [SLCO2B1 protein results in increased uptake of the compound] (PMID 23794501)
- Quercetin inhibits the reaction [SLCO2B1 protein results in increased uptake of the compound] (PMID 23794501)
- SLCO2B1 protein results in increased uptake of the compound (PMID 23794501)
- STS protein results in increased hydrolysis of the compound (PMID 12413846)
- [STS protein results in increased hydrolysis of the compound] which results in increased abundance of Estrone (PMID 12413846)
- [[STS protein results in increased hydrolysis of the compound] which results in increased abundance of Estrone] which results in increased abundance of Estradiol (PMID 12413846)
- STS protein results in increased metabolism of the compound (PMID 11600235)

Compound: estrone sulfate (MeSH C017296)
